EC 1.17.1.4: xanthine dehydrogenase (BRENDA) (part 7 of 9)
Reaction: xanthine + NAD+ + H2O = Urate + NADH + H+

Protein in Gottschalkia acidurici: studied in [Wagner 1984, Wagner 1979]
Natural substrates and products in Gottschalkia acidurici: xanthine + O2 + H2O -> urate + O2- + 2 H+ (very low activity) [Wagner 1984]; hypoxanthine + NAD+ + H+ + O2- + H2O -> xanthine + NADH + H2O2 [Wagner 1979]; xanthine + NAD+ + H2O -> urate + NADH [Wagner 1979]
Substrates and products in Gottschalkia acidurici: 4-hydroxypyrazolo(3,4-d)pyrimidine + methyl viologen + H2O -> 4,6-dihydroxypyrazolo(3,4-d)pyrimidine + reduced methyl viologen (i.e. allopurinol) [Wagner 1984]; 4-hydroxypyrazolo(3,4-d)pyrimidine + methyl viologen + H2O -> 4,6-dihydroxypyrazolo(3,4-d)pyrimidine + reduced methyl viologen (8% of the activity compared to xanthine) [Wagner 1984]; 5-aminoimidazol-4-carboxamide + methyl viologen + H2O -> ? + reduced methyl viologen (1.1% of the activity compared to xanthine) [Wagner 1984]; 6-mercaptopurine + methyl viologen + H2O -> ? + reduced methyl viologen (9.5% of the activity compared to xanthine) [Wagner 1984]; hypoxanthine + methyl viologen + H2O -> xanthine + reduced methyl viologen (7% of the activity compared to xanthine) [Wagner 1984]; purine + methyl viologen + H2O -> ? + reduced methyl viologen (2% of the activity compared to xanthine) [Wagner 1984]; xanthine + 2,6-dichlorophenolindophenol + H2O -> urate + ? (2.5% of the activity compared to methyl viologen as electron acceptor) [Wagner 1984]; xanthine + benzyl viologen + H2O -> urate + reduced benzyl viologen (52% of the activity compared to methyl viologen as electron acceptor) [Wagner 1984]; xanthine + ferricyanide + H2O -> urate + ferrocyanide (99% of the activity compared to methyl viologen as electron acceptor) [Wagner 1984]; xanthine + methyl viologen + H2O <=> urate + reduced methyl viologen (best substrates tested, no activity with NAD+ or NADP+, 40% of the activity in the reverse reaction) [Wagner 1984]; xanthine + methylene blue + H2O -> urate + reduced methylene blue (87% of the activity compared to methyl viologen as electron acceptor) [Wagner 1984]; xanthine + nitroblue tetrazolium + H2O -> urate + ? (32% of the activity compared to methyl viologen as electron acceptor) [Wagner 1984]; hypoxanthine + methyl viologen + H2O -> xanthine + reduced methyl viologen [Wagner 1979]; xanthine + methyl viologen + H2O -> urate + reduced methyl viologen [Wagner 1979]
Cofactors in Gottschalkia acidurici: FAD (1.69 mol FAD per mol enzyme) [Wagner 1984]; molybdoironflavoprotein: ratio of non-heme iron to acid-labile sulfur to FAD to molybdenum to tungsten to selenium is 7.7 : 7.5 : 1.7 : 1.8 : 0.12 : 0.13 [Wagner 1984]; NAD+ [Wagner 1979]
Metals and ions in Gottschalkia acidurici: Fe (non-heme iron-sulfur groups, 7.7 g-atom Fe, 7.5 g- atom S2- per mol enzyme) [Wagner 1984]; Iron-sulfur-center (2 Fe2-S2-clusters) [Wagner 1984]; Mo [Wagner 1984]; molybdenum-center (1.8 g-atom molybdenum per native molecule) [Wagner 1984]; Se (0.13 g-atom selenium per native enzyme molecule) [Wagner 1984]; Tungsten (0.12 g-atom tungsten per native enzyme molecule) [Wagner 1984]
KM in Gottschalkia acidurici: 0.44 mM for methyl viologen (electron donor: xanthine) [Wagner 1984]; 1.35 mM for xanthine (electron acceptor: methyl viologen) [Wagner 1984]
Specific activity in Gottschalkia acidurici: 385 µmol/min/mg [Wagner 1984]; 2.8 µmol/min/mg (highest activity if growth medium contains urate and is supplemented with 0.0001 mM selenite and 0.0001 mM tungstate) [Wagner 1979]
Source tissue in Gottschalkia acidurici: cell culture (selenium is needed for xanthine dehydrogenase formation) [Wagner 1984]; cell culture (inducible by urate, selenite and tungstate) [Wagner 1979]
Subunits in Gottschalkia acidurici: pentamer (1 * 110000 + 1 * 83000 + 1 * 56000 + 1 * 53000 + 1 * 26000, SDS-PAGE) [Wagner 1984]
Molecular weight in Gottschalkia acidurici: 26000 Da (1 * 110000 + 1 * 83000 + 1 * 56000 + 1 * 53000 + 1 * 26000, SDS-PAGE) [Wagner 1984]; 53000 Da (1 * 110000 + 1 * 83000 + 1 * 56000 + 1 * 53000 + 1 * 26000, SDS-PAGE) [Wagner 1984]; 56000 Da (1 * 110000 + 1 * 83000 + 1 * 56000 + 1 * 53000 + 1 * 26000, SDS-PAGE) [Wagner 1984]; 83000 Da (1 * 110000 + 1 * 83000 + 1 * 56000 + 1 * 53000 + 1 * 26000, SDS-PAGE) [Wagner 1984]; 110000 Da (1 * 110000 + 1 * 83000 + 1 * 56000 + 1 * 53000 + 1 * 26000, SDS-PAGE) [Wagner 1984]; 224000 Da (gel filtration) [Wagner 1984]
pH optimum in Gottschalkia acidurici: 7 (optimum value in the reverse reaction with urate and reduced methyl viologen) [Wagner 1984]; 8.5 (optimum value for oxidation of xanthine and reduction of methyl viologen) [Wagner 1984]
Temperature optimum in Gottschalkia acidurici: 55 °C [Wagner 1984]
Stability in Gottschalkia acidurici: complete loss of activity when stored below 0°C [Wagner 1984]
Purification in Gottschalkia acidurici: to homogeneity, chromatography techniques, preparative gel electrophoresis [Wagner 1984]

Protein in Pisum sativum: studied in [Nguyen 1978, Sauer 2002]; B3FYT9 [Corpas 2008]
Natural substrates and products in Pisum sativum: hypoxanthine + NAD+ + H2O -> xanthine + NADH + H+ [Nguyen 1978]; hypoxanthine + NADP+ + H2O -> xanthine + NADPH (40% of the activity compared to NAD+) [Nguyen 1978]; xanthine + NAD+ + H2O -> urate + NADH (only present as stable dehydrogenase from, no conversion to the oxidase form) [Nguyen 1978]; xanthine + O2 + H2O -> urate + O2- + 2 H+ (low activity) [Nguyen 1978]
Substrates and products in Pisum sativum: hypoxanthine + methylene blue + H2O -> xanthine + reduced methylene blue (39% of the activity compared to NAD+ as electron acceptor) [Nguyen 1978]; hypoxanthine + phenazine methosulfate + H2O -> urate + ? (effective electron acceptor) [Nguyen 1978]; hypoxanthine + NAD+ + H2O -> xanthine + NADH + H+ (44% of the activity with xanthine) [Sauer 2002]; indole-3-acetaldehyde + NAD+ + H2O -> indole-3-acetate + NADH + H+ (and similar aldehydes, 2-3% of the activity with xanthine) [Sauer 2002]; xanthine + NAD+ + H2O -> urate + NADH [Sauer 2002]
Cofactors in Pisum sativum: NAD+ (cannot be replaced by NADP+) [Nguyen 1978]; NADP+ (40% of the activity compared to NAD+) [Nguyen 1978]; NAD+ [Sauer 2002]; NADH [Sauer 2002]
Inhibitors (-) in Pisum sativum: 4-hydroxypyrazolo(3,4-d)pyrimidine (51% inhibition of hypoxanthine oxidation at 0.0001 mM) [Nguyen 1978]; KCN (63% inhibition at 1 mM) [Nguyen 1978]; Salicylhydroxamic acid (82% inhibition of hypoxanthine oxidation at 2.5 mM) [Nguyen 1978]; adenine (0.1 mM, 21% residual activity) [Sauer 2002]; allopurinol (0.1 mM, complete inhibition) [Sauer 2002]; N6-furfuryladenine (0.1 mM, 59% residual activity) [Sauer 2002]
KM in Pisum sativum: 0.017 mM for xanthine (pH 8.5) [Sauer 2002]; 0.018 mM for hypoxanthine (pH 8.5) [Sauer 2002]; 0.025 mM for NAD+ (pH 8.5) [Sauer 2002]
Specific activity in Pisum sativum: 1.17 µmol/min/mg (pH 8.5) [Sauer 2002]
Localisation in Pisum sativum: cytosol (subcellular fractionation) [Nguyen 1978]; peroxisome (in leaf peroxisomes, the superoxide-generating form, xanthine oxidase XOD is predominant over the xanthine dehydrogenase form XDH, with a XDH/XOD ratio of 0.5. Enzyme is localized to the matrix of peroxisome) [Corpas 2008]
Source tissue in Pisum sativum: leaf [Nguyen 1978]; seedling (etiolated) [Sauer 2002]; leaf (in leaf peroxisomes, the superoxide-generating form, xanthine oxidase XOD is predominant over the xanthine dehydrogenase form XDH, with a XDH/XOD ratio of 0.5. In crude extracts of pea leaves, the XDH form is more abundant, with a XDH/XOD ratio of 1.6) [Corpas 2008]
Subunits in Pisum sativum: dimer (2 * 150000, SDS-PAGE) [Sauer 2002]; oligomer (x * 59000, SDS-PAGE) [Corpas 2008]
Molecular weight in Pisum sativum: 150000 Da (2 * 150000, SDS-PAGE) [Sauer 2002]; 300000 Da (gel filtration) [Sauer 2002]; 59000 Da (x * 59000, SDS-PAGE) [Corpas 2008]; 290000 Da (PAGE) [Corpas 2008]
pH optimum in Pisum sativum: 8.5 [Sauer 2002]
pI in Pisum sativum: 5.3 (isoelectric focusing) [Sauer 2002]
Thermal stability in Pisum sativum: -20 °C (stable dehydrogenase form, no conversion to the oxidase form) [Nguyen 1978]; 37 °C (stable dehydrogenase activity, no conversion to the oxidase form) [Nguyen 1978]

Protein in Neurospora crassa: studied in [Lyon 1978]
Natural substrates and products in Neurospora crassa: 2-amino-4-hydroxy-pterin + NAD+ + H2O <=> isoxanthopterin + NADH (i.e. pterin) [Lyon 1978]; hypoxanthine + NAD+ + H+ + O2- + H2O <=> xanthine + NADH + H2O2 [Lyon 1978]; xanthine + NAD+ + H2O <=> urate + NADH (degradative pathway of conversion of purines to ammonia) [Lyon 1978]
Substrates and products in Neurospora crassa: 2,6-dichloroindophenol + NADH + H+ <=> reduced 2,6-dichlorophenolindophenol + NAD+ [Lyon 1978]; 2-amino-4-hydroxypterin + NAD+ + H2O <=> isoxanthopterin + NADH (i.e. pterin) [Lyon 1978]; NADH + electron acceptor + H2O -> NAD+ + reduced electron acceptor (2,6-dichloroindophenol as electron acceptor) [Lyon 1978]
Cofactors in Neurospora crassa: FAD (2 mol per mol enzyme) [Lyon 1978]; non-heme flavoprotein [Lyon 1978]; NAD+ (cannot be replaced by NADP+) [Lyon 1978]; NADH [Lyon 1978]
Metals and ions in Neurospora crassa: Fe (12.1 mol iron per mol enzyme) [Lyon 1978]; Mo (1 mol molybdenum per mol enzyme) [Lyon 1978]
Inhibitors (-) in Neurospora crassa: 2-amino-4-hydroxypterin (substrate inhibition above 0.01 mM) [Lyon 1978]; 2-Iodosobenzoic acid (effective inhibition of xanthine and pterine oxidation) [Lyon 1978]; 4-hydroxymercuribenzoate (effective inhibition of xanthine and pterine oxidation) [Lyon 1978]; 4-hydroxypyrazolo(3,4-d)pyrimidine (i.e. allopurinol; inhibition of pterine oxidation at 0.0003 mM) [Lyon 1978]; adenine (effective inhibition of xanthine oxidation at 0.001 mM) [Lyon 1978]; arsenite (inhibition of xanthine or pterine oxidation at 0.3 mM, diaphorase activity unaffected) [Lyon 1978]; guanine (effective inhibition of xanthine oxidation at 0.001 mM) [Lyon 1978]; KCN (35% inhibition of pterine oxidation, 60% inhibition of diaphorase activity at 5 mM) [Lyon 1978]; NaN3 (slight inhibition of dehydrogenase activity) [Lyon 1978]; o-phenanthroline (50% inhibition at 5-15 mM) [Lyon 1978]; Thiourea (65% inhibition of xanthine dehydrogenase activity at 20 mM) [Lyon 1978]; Urate (inhibition of xanthine oxidation at 0.06 mM) [Lyon 1978]; xanthine (substrate inhibition above 0.13 mM) [Lyon 1978]
KM in Neurospora crassa: 0.0022 mM for NAD+ (oxidation of 2-amino-4-hydroxy-pterin) [Lyon 1978]; 0.0035 mM for 2-amino-4-hydroxypterin [Lyon 1978]; 0.0082 mM for xanthine (xanthine dehydrogenase activity) [Lyon 1978]; 0.021 mM for hypoxanthine (xanthine dehydrogenase activity) [Lyon 1978]; 0.021 mM for 2,6-dichloroindophenol (diaphorase activity) [Lyon 1978]; 0.028 mM for NAD+ (xanthine dehydrogenase activity) [Lyon 1978]; 6 mM for NADH (diaphorase activity) [Lyon 1978]
Specific activity in Neurospora crassa: 0.152 µmol/min/mg [Lyon 1978]
Source tissue in Neurospora crassa: mycelium (inducible) [Lyon 1978]
Subunits in Neurospora crassa: dimer (2 * 155000, SDS-PAGE) [Lyon 1978]
Molecular weight in Neurospora crassa: 155000 Da (2 * 155000, SDS-PAGE) [Lyon 1978]; 357000 Da (sucrose density gradient centrifugation) [Lyon 1978]
Purification in Neurospora crassa: to homogeneity, immunoabsorption chromatography [Lyon 1978]

Protein in Colias eurytheme: studied in [Watt 1972]
Natural substrates and products in Colias eurytheme: 2-amino-4-hydroxy-pterin + NAD+ + H2O -> isoxanthopterin + NADH (i.e. pterin) [Watt 1972]; hypoxanthine + NAD+ + H2O -> xanthine + NADH + H+ [Watt 1972]; purine + NAD+ + H2O -> ? + NADH [Watt 1972]; xanthine + NAD+ + H2O -> urate + NADH [Watt 1972]; xanthopterin + NAD+ + H2O -> leucopterin + NADH (regulation of the pteridine pathway by competitive inhibition of reaction products and the precursor of xanthopterin, 7,8-dihydroxanthopterin) [Watt 1972]
Substrates and products in Colias eurytheme: 2-amino-4-hydroxypterin + NAD+ + H2O -> isoxanthopterin + NADH (i.e. pterin) [Watt 1972]; 4-hydroxypyrazolo(3,4-d)pyrimidine + NAD+ + H2O -> 4,6-dihydroxypyrazolo(3,4-d)pyrimidine + NADH (best substrate tested) [Watt 1972]; 4-hydroxypyrazolo(3,4-d)pyrimidine + NAD+ + H2O -> 4,6-dihydroxypyrazolo(3,4-d)pyrimidine + NADH (i.e. allopurinol) [Watt 1972]; adenine + NAD+ + H2O -> ? + NADH (low activity) [Watt 1972]; xanthopterin + NAD+ + H2O -> leucopterin + NADH (regulation of the pteridine pathway by competitive inhibition of reaction products and the precursor of xanthopterin, 7,8-dihydroxyxanthopterin) [Watt 1972]
Cofactors in Colias eurytheme: NAD+ [Watt 1972]
Inhibitors (-) in Colias eurytheme: 4-Amino-2,6-dihydroxypyrimidine (competitive inhibition of xanthine oxidation, Ki: 0.106 mM) [Watt 1972]; Leucopterin (competitive inhibition of xanthopterin oxidation, Ki: 0.0109 mM) [Watt 1972]; Urate (competitive inhibition of xanthine oxidation, Ki: 0.064 mM) [Watt 1972]
KM in Colias eurytheme: 0.0018 mM for Xanthopterin (cosubstrate: NAD+) [Watt 1972]; 0.0061 mM for 2-amino-4-hydroxypterin (body preparation, cosubstrate: NAD+) [Watt 1972]; 0.0071 mM for adenine (cosubstrate: NAD+) [Watt 1972]; 0.0072 mM for 2-amino-4-hydroxypterin (wing preparation, co substrate: NAD+) [Watt 1972]; 0.0182 mM for purine (cosubstrate: NAD+) [Watt 1972]; 0.0258 mM for 4-hydroxypyrazolo(3,4-d)pyrimidine (cosubstrate: NAD+) [Watt 1972]; 0.0451 mM for hypoxanthine (co substrate: NAD+) [Watt 1972]; 0.061 mM for xanthine (wing preparation, cosubstrate: NAD+) [Watt 1972]; 0.0647 mM for xanthine (body preparation, cosubstrate: NAD+) [Watt 1972]; 0.1065 mM for NAD+ (cosubstrate: hypoxanthine) [Watt 1972]; 0.124 mM for NAD+ (cosubstrate: xanthine) [Watt 1972]
Source tissue in Colias eurytheme: wing [Watt 1972]
Molecular weight in Colias eurytheme: 230000-300000 Da (gel filtration) [Watt 1972]
pH optimum in Colias eurytheme: 7.8 (at 30°C) [Watt 1972]
pH stability in Colias eurytheme: 7-8.5 (stable within, loss of activity at more acidic pHs) [Watt 1972]
Storage in Colias eurytheme: 1°C, 1 mM DTT in conjunction with 0.1 M ammonium sulfate, 60-70% retaining activity after 8-12 days [Watt 1972]
Purification in Colias eurytheme: partial [Watt 1972]

Protein in Eubacterium barkeri: studied in [Schräder 1999]
Natural substrates and products in Eubacterium barkeri: hypoxanthine + NADP+ + H2O -> xanthine + NADPH (strict specificity for NADP+) [Schräder 1999]; NADPH + O2 -> NADP+ + O2- + H+ (high NADPH oxidase activity) [Schräder 1999]; purine + NADP+ + H2O -> ? + NADPH (60% of the activity compared to hypoxanthine) [Schräder 1999]; xanthine + NADP+ + H2O -> urate + NADPH (strict specificity for NADP+) [Schräder 1999]
Substrates and products in Eubacterium barkeri: 4-aminoimidazole-5-carboxamide + NADP+ + H2O -> ? + NADPH (38% of the activity compared to hypoxanthine-NADP+) [Schräder 1999]; N-methylnicontinamide + NADP+ + H2O -> ? + NADPH (low activity, only a substrate at pH values above 8.0) [Schräder 1999]; NADPH + electron acceptor + H2O -> NADP+ + reduced electron acceptor (electron acceptors: 2,6-dichlorophenolindophenol, methyl viologen, benzyl viologen, methylene blue) [Schräder 1999]
Cofactors in Eubacterium barkeri: FAD [Schräder 1999]; molybdoironflavoprotein: 17.5 mol iron, 18.4 mol acid-labile sulfur, 2.3 mol molybdenum, 1.1 mol tungsten, 0.95 mol selenium [Schräder 1999]
Metals and ions in Eubacterium barkeri: Iron-sulfur-center (2 Fe2-S2-clusters) [Schräder 1999]; molybdenum-center [Schräder 1999]; Se (3.4 g-atom per mol enzyme) [Schräder 1999]; Tungsten (3.4 g-atom per mol of enzyme) [Schräder 1999]
Inhibitors (-) in Eubacterium barkeri: 4-hydroxypyrazolo(3,4-d)pyrimidine (95% inhibition of hypoxanthine-NADP+-activity at 1 mM; i.e. allopurinol) [Schräder 1999]; 6-Mercaptopurine (90% inhibition of hypoxanthine-NADP+-activity at 1 mM) [Schräder 1999]; adenine (96% inhibition of hypoxanthine-NADP+-activity at 1 mM) [Schräder 1999]; arsenite (50% inhibition of hypoxanthine-NADP+-activity at 1 mM) [Schräder 1999]; KCN (addition of selenide in the presence of dithionite reactivates the inhibited enzyme) [Schräder 1999]; Sodium dithionite (reduction of enzyme) [Schräder 1999]
KM in Eubacterium barkeri: 0.038 mM for NADP+ (electron donor: hypoxanthine) [Schräder 1999]; 0.067 mM for xanthine (electron acceptor: NADP+) [Schräder 1999]; 0.21 mM for hypoxanthine (electron acceptor: NADP+) [Schräder 1999]
Specific activity in Eubacterium barkeri: 164 µmol/min/mg (hypoxanthine-NADP+-assay) [Schräder 1999]
Source tissue in Eubacterium barkeri: cell culture (inducible by xanthine, selenite and molybdate) [Schräder 1999]
Subunits in Eubacterium barkeri: dodecamer (tetramer of alpha/beta/gamma-protomers, alpha4, 4 * 81300 + beta4, 4 * 30000 + gamma4, 4 * 17500, SDS-PAGE) [Schräder 1999]
Molecular weight in Eubacterium barkeri: 17500 Da (tetramer of alpha/beta/gamma-protomers, alpha4, 4 * 81300 + beta4, 4 * 30000 + gamma4, 4 * 17500, SDS-PAGE) [Schräder 1999]; 30000 Da (tetramer of alpha/beta/gamma-protomers, alpha4, 4 * 81300 + beta4, 4 * 30000 + gamma4, 4 * 17500, SDS-PAGE) [Schräder 1999]; 81300 Da (tetramer of alpha/beta/gamma-protomers, alpha4, 4 * 81300 + beta4, 4 * 30000 + gamma4, 4 * 17500, SDS-PAGE) [Schräder 1999]; 530000 Da (gel filtration) [Schräder 1999]
Purification in Eubacterium barkeri: to homogeneity, chromatography techniques [Schräder 1999]

Protein in Glycine max: soybean [Triplett 1982, Boland 1983]
Natural substrates and products in Glycine max: hypoxanthine + NADH -> ? + NO2- + NAD+ (0.1% of the xanthine oxidation rate) [Triplett 1982]; hypoxanthine + NAD+ + H+ + O2- + H2O -> xanthine + NADH + H2O2 (predominant reaction) [Boland 1983]; xanthine + NAD+ + H2O <=> urate + NADH [Boland 1983]
Substrates and products in Glycine max: xanthine + 3-acetylpyridine-adenine dinucleotide+ + H2O <=> urate + 3-acetylpyridine-adenine dinucleotide(H) (same activity compared to NAD+) [Boland 1983]
Cofactors in Glycine max: FMN (primarily flavin cofactor) [Triplett 1982]; NAD+ [Boland 1983]; NADH [Boland 1983]
Metals and ions in Glycine max: Fe (8.2 mol iron per mol of enzyme) [Triplett 1982]; Mo (1.7 mol molybdenum per mol enzyme) [Triplett 1982]
Inhibitors (-) in Glycine max: 5,5-dithiobis-(2-nitrobenzoate) (30% inhibition at 1 mM, presence of NAD+, no conversion from dehydrogenase to oxidase activity detectable) [Boland 1983]; diethyl dicarbonate (90% loss of NAD+ dependent activity at 1 mM, retains more than 90% of oxygen-dependent and 3-acetylpyridine adenine dinucleotide+-dependent NADH oxidation activity) [Boland 1983]; NADH (varied substrate: xanthine, product inhibition, Ki 0.05 mM, varied substrate: NAD+, dead-end inhibition type, Ki 0.022 mM) [Boland 1983]; Urate (varied substrate: xanthine, dead-end inhibition type, Ki 0.18 mM, varied substrate: NAD+, product inhibition, Ki 0.45 mM) [Boland 1983]
KM in Glycine max: 0.005 mM for xanthine (at pH 7.5, ping-pong-reaction mechanism, strongly pH-dependent) [Boland 1983]; 0.0063 mM for NADH (at pH 7.0, Tris-maleate buffer) [Boland 1983]; 0.011 mM for NADH (at pH 8.0, Tris-maleate buffer) [Boland 1983]; 0.0125 mM for NAD+ (xanthine oxidation at pH 7.5) [Boland 1983]; 0.02 mM for NAD+ (at pH 7.5, hypoxanthine oxidation) [Boland 1983]; 0.021 mM for 3-acetylpyridine-adenine dinucleotide (xanthine oxidation) [Boland 1983]; 0.047-0.079 mM for hypoxanthine (measured in the pH range from 6 to 8.9, pH-independent Km) [Boland 1983]; 0.102 mM for 3-acetylpyridine adenine dinucleotide+ (NADH oxidation) [Boland 1983]
Specific activity in Glycine max: 2.4 µmol/min/mg [Triplett 1982]
Source tissue in Glycine max: nodule [Triplett 1982, Boland 1983]
Subunits in Glycine max: dimer (2 * 141000, SDS-PAGE) [Triplett 1982]
Molecular weight in Glycine max: 141000 Da (2 * 141000, SDS-PAGE) [Triplett 1982]; 285000 Da (native PAGE) [Triplett 1982]; 325000 Da (gel filtration) [Boland 1983]
Purification in Glycine max: to homogeneity, chromatography techniques [Triplett 1982, Boland 1983]

Protein in Pseudomonas synxantha: studied in [Sakai 1979]
Natural substrates and products in Pseudomonas synxantha: hypoxanthine + NAD+ + H2O -> xanthine + NADH + H+ (preferred substrate) [Sakai 1979]; purine + NAD+ + H2O -> ? + NADH (poor substrate) [Sakai 1979]; xanthine + NAD+ + H2O -> urate + NADH (75% of the activity compared to hypoxanthine) [Sakai 1979]
Substrates and products in Pseudomonas synxantha: 2,6-dithiopurine + NAD+ + H2O -> ? + NADH (26% of the activity compared to hypoxanthine) [Sakai 1979]; 2-thioxanthine + NAD+ + H2O -> 2-thiourate + NADH (57% of the activity compared to hypoxanthine) [Sakai 1979]; 6-thioxanthine + NAD+ + H2O -> 6-thiourate + NADH (63% of the activity compared to hypoxanthine) [Sakai 1979]; 8-azahypoxanthine + NAD+ + H2O -> 8-azaxanthine + NADH (42% of the activity compared to hypoxanthine) [Sakai 1979]; adenine-N1-oxide + NAD+ + H2O -> ? + NADH (3.4% of the activity compared to hypoxanthine) [Sakai 1979]; hypoxanthine + 2,6-dichlorophenolindophenol + H2O -> xanthine + ? (considerable activity) [Sakai 1979]; hypoxanthine + phenazine methosulfate + H2O -> urate + ? (low activity) [Sakai 1979]; isoguanine + NAD+ + H2O -> ? + NADH (7.3% of the activity compared to hypoxanthine) [Sakai 1979]
Cofactors in Pseudomonas synxantha: FAD [Sakai 1979]; NAD+ (cannot be replaced by NADP+) [Sakai 1979]
Inhibitors (-) in Pseudomonas synxantha: 4-chloromercuriphenyl sulfonic acid (98% inhibition at 0.001 mM) [Sakai 1979]; Ag2+ (complete inhibition of hypoxanthine oxidation at 0.01 mM) [Sakai 1979]; Cu2+ (14% inhibition of hypoxanthine oxidation at 0.1 mM) [Sakai 1979]; Hg2+ (complete inhibition of hypoxanthine oxidation at 0.1 mM) [Sakai 1979]; KCN (37% inhibition at 1 mM) [Sakai 1979]
Specific activity in Pseudomonas synxantha: 20 µmol/min/mg [Sakai 1979]
Source tissue in Pseudomonas synxantha: cell culture [Sakai 1979]
Subunits in Pseudomonas synxantha: x * 54000 + x * 76000, SDS-PAGE [Sakai 1979]
Molecular weight in Pseudomonas synxantha: 54000 Da (x * 54000 + x * 76000, SDS-PAGE) [Sakai 1979]; 76000 Da (x * 54000 + x * 76000, SDS-PAGE) [Sakai 1979]; 540000 Da (gel filtration) [Sakai 1979]
pH optimum in Pseudomonas synxantha: 8.2-8.8 [Sakai 1979]
Temperature optimum in Pseudomonas synxantha: 40 °C [Sakai 1979]
Thermal stability in Pseudomonas synxantha: 40 °C (stable for 10 min, pH 8.5) [Sakai 1979]
Purification in Pseudomonas synxantha: to crystalline state, chromatography techniques [Sakai 1979]

Protein in Gottschalkia purinilytica: studied in [Self 2000]; increase in activity upon growth on selenite or molybdate, xanthine or uric acid [Self 2002]
Substrates and products in Gottschalkia purinilytica: 1-methylxanthine + ferricyanide + H2O -> 1-methylurate + ferrocyanide [Self 2000]; 2-OH-purine + ferricyanide + H2O -> ? + ferrocyanide [Self 2000]; 4-hydroxypyrazolo(3,4-d)pyrimidine + ferricyanide + H2O -> 4,6-dihydroxypyrazolo(3,4-d)pyrimidine + ferrocyanide (i.e. allopurinol) [Self 2000]; hypoxanthine + ferricyanide -> xanthine + ferrocyanide [Self 2000]; xanthine + 2,6-dichlorophenolindophenol + H2O -> urate + ? [Self 2000]; xanthine + ferricyanide + H2O -> urate + ferrocyanide (preferred substrates, does not act with NAD+ or NADP+) [Self 2000]
Cofactors in Gottschalkia purinilytica: ferricyanide (does not act with NAD+ or NADP+) [Self 2000]; FAD [Self 2002]
Metals and ions in Gottschalkia purinilytica: Se [Self 2000]; Iron (FeS center) [Self 2002]; Molybdenum [Self 2002]; selenium [Self 2002]
Inhibitors (-) in Gottschalkia purinilytica: KCN (cyanolyzable selenium, 75% inhibition at 15 mM) [Self 2000]
KM in Gottschalkia purinilytica: 0.0045 mM for xanthine (electron acceptor: 2,6-dichlorophenolindophenol) [Self 2000]; 0.5 mM for hypoxanthine (electron acceptor: 2,6-dichlorophenolindophenol) [Self 2000]; 1 mM for 4-hydroxypyrazolo(3,4-d)pyrimidine (electron acceptor: 2,6-dichlorophenolindophenol) [Self 2000]; 1 mM for 4-hydroxypyrazolo(3,4-d)pyrimidine (i.e. allopurinol) [Self 2000]
Specific activity in Gottschalkia purinilytica: 2.6 µmol/min/mg (xanthine-2,6-dichlorophenolindophenol assay) [Self 2000]
Source tissue in Gottschalkia purinilytica: cell culture [Self 2000]
Subunits in Gottschalkia purinilytica: dodecamer (alpha4, 4 * 80000 + beta4, 4 * 35000 + gamma4, 4 * 16000, SDS-PAGE) [Self 2000]
Molecular weight in Gottschalkia purinilytica: 16000 Da (alpha4, 4 * 80000 + beta4, 4 * 35000 + gamma4, 4 * 16000, SDS-PAGE) [Self 2000]; 35000 Da (alpha4, 4 * 80000 + beta4, 4 * 35000 + gamma4, 4 * 16000, SDS-PAGE) [Self 2000]; 80000 Da (alpha4, 4 * 80000 + beta4, 4 * 35000 + gamma4, 4 * 16000, SDS-PAGE) [Self 2000]; 529000 Da (gel filtration) [Self 2000]
Storage in Gottschalkia purinilytica: -70°C, 6 months [Self 2000]
Purification in Gottschalkia purinilytica: to homogeneity, chromatography techniques [Self 2000]

Protein in Chlamydomonas reinhardtii: studied in [Prez-Vicente 1987, Perez-Vicente 1992, Fernandez 1981]
Natural substrates and products in Chlamydomonas reinhardtii: hypoxanthine + NAD+ + H+ + O2- + H2O -> xanthine + NADH + H2O2 (NAD+-O2- dependent xanthine oxidase activity) [Prez-Vicente 1987]; hypoxanthine + NAD+ + H2O -> xanthine + NADH + H+ [Perez-Vicente 1992]; hypoxanthine + NADP+ + H2O -> xanthine + NADPH [Perez-Vicente 1992]; xanthine + NAD+ + H2O -> urate + NADH [Perez-Vicente 1992]; hypoxanthine + NAD+ + H+ + O2- + H2O -> xanthine + NADH + H2O2 [Fernandez 1981]
Substrates and products in Chlamydomonas reinhardtii: 8-azaxanthine + NAD+ + H2O -> 8-aza-urate + NADH (very low activity) [Perez-Vicente 1992]; acetaldehyde + NAD+ + H2O -> acetate + NADH + H+ (very low activity) [Perez-Vicente 1992]; adenine + NAD+ + H2O -> ? + NADH (low activity) [Perez-Vicente 1992]; NADH + electron acceptor + H2O -> NAD+ + reduced electron acceptor (electron acceptor: nitroblue tetrazolium) [Perez-Vicente 1992]; NADPH + nitroblue tetrazolium + H2O -> NADP+ + reduced nitroblue tetrazolium (diaphorase activity) [Perez-Vicente 1992]
Cofactors in Chlamydomonas reinhardtii: NAD+ [Prez-Vicente 1987, Perez-Vicente 1992, Fernandez 1981]; NADP+ [Perez-Vicente 1992]
Metals and ions in Chlamydomonas reinhardtii: Mo [Fernandez 1981]
Inhibitors (-) in Chlamydomonas reinhardtii: 8-Azaadenine (competitive inhibition of xanthine oxidation, Ki: 0.25 mM) [Perez-Vicente 1992]; acetaldehyde (inactivation) [Perez-Vicente 1992]; adenine (competitive inhibition of xanthine oxidation, Ki: 0.13 mM) [Perez-Vicente 1992]; hypoxanthine (inactivation of xanthine oxidase activity, not in the presence of NAD+) [Perez-Vicente 1992]; NADH (inactivation closely related to associated diaphorase activity) [Perez-Vicente 1992]; NADPH (inactivation closely related to diaphorase activity) [Perez-Vicente 1992]; Sodium dithionite (irreversible inactivation by reduction of xanthine dehydrogenase, no recovery after dithionite elimination) [Perez-Vicente 1992]; xanthine (irreversible inactivation by reduction of xanthine dehydrogenase; irreversible inhibition of xanthine oxidase activity, adenine and 8-azaadenine protects against inactivation, ferricyanide partially protects against inactivation, no inactivation in the presence of NAD+) [Perez-Vicente 1992]
Specific activity in Chlamydomonas reinhardtii: 5.69 µmol/min/mg [Perez-Vicente 1992]
Source tissue in Chlamydomonas reinhardtii: cell culture (inducible by xanthine) [Prez-Vicente 1987]; cell culture [Perez-Vicente 1992, Fernandez 1981]
Purification in Chlamydomonas reinhardtii: partial [Prez-Vicente 1987]; to homogeneity, chromatography, preparative gel electrophoresis [Perez-Vicente 1992]

Protein in Sus scrofa: studied in [Chen 2013]
Substrates and products in Sus scrofa: in the presence of xanthine and NAD+ the enzyme catalyses the oxidation of cyadox (2-cyano-N'-((E)-1,4-dioxido-2-quinazolinyl)methylene)acetohydrazide to the respective N-oxide [Chen 2013]; xanthine + NAD+ + H2O -> urate + NADH [Chen 2013]
KM in Sus scrofa: KM (mM) (cyanoacetylhydrazone 2-formylquinoxaline-1,4-dioxide) (pH 7.4, 37°C), wild-type: 0.0582, mutant G47A: 0.06568, mutant N352A: 0.0601, mutant S360P: 0.09353, mutant R427E: 0.02086, mutant D430H: 0.06468, mutant D431A: 0.06129, mutant S1227A: 0.148, mutant K1230A: 0.162 [Chen 2013]; 0.0213 mM for xanthine (pH 7.4, 37°C, mutant D430H, Vmax (micromol/min/mg): 7.47) [Chen 2013]; 0.02169 mM for xanthine (pH 7.4, 37°C, wild-type, Vmax (micromol/min/mg): 7.74) [Chen 2013]; 0.02172 mM for xanthine (pH 7.4, 37°C, mutant D431A, Vmax (micromol/min/mg): 8.52) [Chen 2013]; 0.02227 mM for xanthine (pH 7.4, 37°C, mutant N352A, Vmax (micromol/min/mg): 7.69) [Chen 2013]; 0.02324 mM for xanthine (pH 7.4, 37°C, mutant R427E, Vmax (micromol/min/mg): 7.75) [Chen 2013]; 0.02413 mM for xanthine (pH 7.4, 37°C, mutant G47A, Vmax (micromol/min/mg): 7.91) [Chen 2013]; 0.039 mM for xanthine (pH 7.4, 37°C, mutant K1230A, Vmax (micromol/min/mg): 4.02) [Chen 2013]; 0.0508 mM for xanthine (pH 7.4, 37°C, mutant S1227A, Vmax (micromol/min/mg): 3.94) [Chen 2013]; 0.06428 mM for xanthine (pH 7.4, 37°C, mutant S360P, Vmax (micromol/min/mg): 2.83) [Chen 2013]
Variants in Sus scrofa: D430H (Km (cyanoacetylhydrazone 2-formylquinoxaline-1,4-dioxide) slightly increased compared to wild-type, Vmax (cyanoacetylhydrazone 2-formylquinoxaline-1,4-dioxide) decreased compared to wild-type, Km (xanthine) slightly decreased compared to wild-type, Vmax (xanthine) slightly decreased to wild-type) [Chen 2013]; D431A (Km (cyanoacetylhydrazone 2-formylquinoxaline-1,4-dioxide) slightly increased compared to wild-type, Vmax (cyanoacetylhydrazone 2-formylquinoxaline-1,4-dioxide) increased compared to wild-type, Km (xanthine) slightly increased compared to wild-type, Vmax (xanthine) increased to wild-type) [Chen 2013]; G47A (Km and Vmax (cyanoacetylhydrazone 2-formylquinoxaline-1,4-dioxide) increased compared to wild-type, Km and Vmax (xanthine) slightly increased compared to wild-type) [Chen 2013]; K1230A (Km (cyanoacetylhydrazone 2-formylquinoxaline-1,4-dioxide) 2.5fold increased compared to wild-type, Vmax (cyanoacetylhydrazone 2-formylquinoxaline-1,4-dioxide) decreased compared to wild-type, Km (xanthine) 2fold increased compared to wild-type, Vmax (xanthine) 2fold decreased to wild-type) [Chen 2013]; N352A (Km (cyanoacetylhydrazone 2-formylquinoxaline-1,4-dioxide) slightly increased compared to wild-type, Vmax (cyanoacetylhydrazone 2-formylquinoxaline-1,4-dioxide) slightly decreased compared to wild-type, Km (xanthine) slightly increased compared to wild-type, Vmax (xanthine) slightly decreased compared to wild-type) [Chen 2013]; R427E (Km (cyanoacetylhydrazone 2-formylquinoxaline-1,4-dioxide) decreased compared to wild-type, Vmax (cyanoacetylhydrazone 2-formylquinoxaline-1,4-dioxide) decreased compared to wild-type, Km (xanthine) slightly increased compared to wild-type, Vmax (xanthine) comparable to wild-type) [Chen 2013]; S1227A (Km (cyanoacetylhydrazone 2-formylquinoxaline-1,4-dioxide) 2.5fold increased compared to wild-type, Vmax (cyanoacetylhydrazone 2-formylquinoxaline-1,4-dioxide) decreased compared to wild-type, Km (xanthine) 2fold increased compared to wild-type, Vmax (xanthine) 2fold decreased to wild-type) [Chen 2013]; S360P (Km (cyanoacetylhydrazone 2-formylquinoxaline-1,4-dioxide) increased compared to wild-type, Vmax (cyanoacetylhydrazone 2-formylquinoxaline-1,4-dioxide) decreased compared to wild-type, Km (xanthine) 3fold increased compared to wild-type, Vmax (xanthine) 3fold decreased compared to wild-type) [Chen 2013]
Molecular weight in Sus scrofa: 150000 Da [Chen 2013]
pH optimum in Sus scrofa: 7.4 (assay at) [Chen 2013]
Temperature optimum in Sus scrofa: 37 °C (assay at) [Chen 2013]
Cloning in Sus scrofa: XOR is cloned and heterologously expressed in Spodoptera frugiperda insect cells [Chen 2013]
Names used in Sus scrofa: xanthine oxidoreductase [Chen 2013]; XOR [Chen 2013]

References:
[Schräder 1999] Schräder, T.; Rienhöfer, A.; Andreesen, J.R. Selenium-containing xanthine dehydrogenase from Eubacterium barkeri (1999), Eur. J. Biochem., 264, 862-871.
[Prez-Vicente 1987] Prez-Vicente, R.; Pineda, M.; Cardenas, J. Occurrence of an NADH diaphorase activity associated with xanthine dehydrogenase in Chlamydomonas reinhardtii (1987), FEMS Microbiol. Lett., 43, 321-325.
[Self 2000] Self, W.T.; Stadtman, T.C. Selenium-dependent metabolism of purines: A selenium-dependent purine hydroxylase and xanthine dehydrogenase were purified from Clostridium purinolyticum and characterized (2000), Proc. Natl. Acad. Sci. USA, 97, 7208-7213.
[Nguyen 1978] Nguyen, J.; Feierabend, J. Some properties and subcellular localization of xanthine dehydrogenase in pea leaves (1978), Plant Sci. Lett., 13, 125-132.
[Perez-Vicente 1992] Perez-Vicente, R.; Alamillo, J.M.; Cardenas, J.; Pineda, M. Purification and substrate inactivation of xanthine dehydrogenase from Chlamydomonas reinhardtii (1992), Biochim. Biophys. Acta, 1117, 159-166.
[Wagner 1984] Wagner, R.; Cammack, R.; Andreesen, J.R. Purification and characterization of xanthine dehydrogenase from Clostridium acidiurici grown in the presence of selenium (1984), Biochim. Biophys. Acta, 791, 63-74.
[Triplett 1982] Triplett, E.W.; Blevins, D.G.; Randall, D.D. Purification and properties of soybean nodule xanthine dehydrogenase (1982), Arch. Biochem. Biophys., 219, 39-46.
[Lyon 1978] Lyon, E.S.; Garrett, R.H. Regulation, purification, and properties of xanthine dehydrogenase in Neurospora crassa (1978), J. Biol. Chem., 253, 2604-2614.
[Watt 1972] Watt, W.B. Xanthine dehydrogenase and pteridine metabolism in Colias butterflies (1972), J. Biol. Chem., 247, 1445-1451.
[Boland 1983] Boland, M.J.; Blevins, D.G.; Randall, D.D.; Arch. Biochem. Biophys. 222, 435-441 (1983) Soybean nodule xanthine dehydrogenase: A kinetic study
[Fernandez 1981] Fernandez, E.; Cardenas, J. Occurrence of xanthine dehydrogenase in Chlamydomonas reinhardii: A common cofactor shared by xanthine dehydrogenase and nitrate reductase (1981), Planta, 153, 254-257.
[Wagner 1979] Wagner, R.; Andreesen, J.R.; Arch. Microbiol. 121, 255-260 (1979) Selenium requirement for active xanthine dehydrogenase from Clostridium acidiurici and Clostridium cylindrosporum
[Sakai 1979] Sakai, T.; Jun, H.K. Purification, crystallization, and some properties of xanthine dehydrogenase from Pseudomonas synxantha A 3 (1979), Agric. Biol. Chem., 43, 753-760.
[Self 2002] Self, W.T. Regulation of purine hydroxylase and xanthine dehydrogenase from Clostridium purinolyticum in response to purines, selenium, and molybdenum (2002), J. Bacteriol., 184, 2039-2044.
[Sauer 2002] Sauer, P.; Frebortova, J.; Sebela, M.; Galuszka, P.; Jacobsen, S.; Pec, P.; Frebort, I. Xanthine dehydrogenase of pea seedlings: a member of the plant molybdenum oxidoreductase family (2002), Plant Physiol. Biochem., 40, 393-400.
[Corpas 2008] Corpas, F.J.; Palma, J.M.; Sandalio, L.M.; Valderrama, R.; Barroso, J.B.; Del Rio, L.A. Peroxisomal xanthine oxidoreductase: Characterization of the enzyme from pea (Pisum sativum L.) leaves (2008), J. Plant Physiol., 165, 1319-1330.
[Chen 2013] Chen, C.; Cheng, G.; Hao, H.; Dai, M.; Wang, X.; Huang, L.; Liu, Z.; Yuan, Z. Mechanism of porcine liver xanthine oxidoreductase mediated N-oxide reduction of cyanoacetylhydrazone 2-formylquinoxaline-1,4-dioxide as revealed by docking and mutagenesis studies (2013), PLoS ONE, 8, e73912.